Chloronitrobenzene degradation pathways
Nitroaromatic Compounds, from Synthesis to Biodegradation. Kou-San Ju, et al. Microbiol Mol Biol Rev. 2010 Jun;74(2):250-272. PMC2884413, F17

Chloronitrobenzene degradation pathways. (A) Pathways found in natural isolates. (B) Engineered pathway in Ralstonia sp. JS705. (Panel B adapted from reference with permission of Blackwell Publishing Ltd.)

Text mining of the figure suggests these Homo sapiens genes: DECR1, CISH, FUT1, CSH1, IGHMBP2
